stipitatate biosynthesis

Organisms with evidence: Sarocladium strictum, Talaromyces stipitatus
Source: MetaCyc
The source copy stores no step order; order and directions below are inferred from shared metabolites.

Identifier: PWY-7687
Synonyms: stipitatic acid biosynthesis
Pathway class: Polyketide Biosynthesis
Expected taxonomic range: Fungi

Reaction steps:
1. S-adenosyl-L-methionine + acetyl-CoA + 3 malonyl-CoA + NADPH + 3 H+ => 3-methylorcinaldehyde + S-adenosyl-L-homocysteine + 4 coenzyme A + H2O + NADP+ + 3 CO2 (EC 2.3.1.-; RXN-16825)
   enzyme: 3-methylorcinaldehyde synthase [Sarocladium strictum], encoded by tropA (A5PHD6)
   enzyme: 3-methylorcinaldehyde synthase [Talaromyces stipitatus], encoded by tropA (TSTA_117750)
2. 3-methylorcinaldehyde + oxygen + NAD(P)H + H+ => (2R,6Z)-2-hydroxy-6-(hydroxymethylidene)-2,5-dimethylcyclohex-4-ene-1,3-dione + NAD(P)+ + H2O (EC 1.14.13.-; RXN-16826)
   enzyme: 3-methylorcinaldehyde monooxygenase [Talaromyces stipitatus], encoded by tropB (TSTA_117740); cofactors: FAD
3. (2R,6Z)-2-hydroxy-6-(hydroxymethylidene)-2,5-dimethylcyclohex-4-ene-1,3-dione + oxygen + 2-oxoglutarate => stipitaldehyde + succinate + CO2 + H2O (EC 1.14.20.-; RXN-16827)
   enzyme: stipitaldehyde synthase [Talaromyces stipitatus], encoded by tropC (TSTA_117800); cofactors: Fe2+
4. stipitaldehyde + oxygen + a reduced [NADPH-hemoprotein reductase] => 1,6,8-trihydroxy-1H,3H-cyclohepta[c]furan-5-one + an oxidized [NADPH-hemoprotein reductase] + H2O (EC 1.14.14.-; RXN-16828)
   enzyme: stipitaldehyde monooxygenase [Talaromyces stipitatus], encoded by tropD (TSTA_117730)
5. 1,6,8-trihydroxy-1H,3H-cyclohepta[c]furan-5-one + oxygen + NADPH => stipitalide + NADP+ + 2 H2O (EC 1.14.13.-; RXN-16829)
   no enzyme is linked to this step in the database
6. stipitalide + oxygen + NADPH + H+ => stipitaldehydate + NADP+ + H2O (EC 1.14.13.-; RXN-16830)
   no enzyme is linked to this step in the database
7. stipitaldehydate + oxygen + NADPH + H+ => stipitatonate + NADP+ + 2 H2O (EC 1.14.13.-; RXN-16831)
   no enzyme is linked to this step in the database
8. stipitatonate + H2O => stipitatate + CO2 + H+ (EC 4.1.1.60; STIPITATONATE-DECARBOXYLASE-RXN)
   enzyme: stipitatonate decarboxylase, gene not recorded; cofactors: Zn2+

Genes (4): tropA, tropB, tropC, tropD
